ZUP1 (Homo sapiens): relations recorded in Comparative Toxicogenomics Database
Gene-to-gene relations here were derived automatically, often by joining two papers through a shared chemical. They need not mean that one gene acts on the other.

ZUP1 has its expression controlled by INS [PMID 28628672].
ZUP1 is affected by 3-isobutyl-1-methyl-7H-xanthine [PMID 28628672]; 4,4'-sulfonyldiphenol [PMID 28628672]; Gold [PMID 25523186]; Lactic Acid [PMID 30851411]; N(alpha)-methyl-L-tryptophan [PMID 31054353]; Resveratrol [PMID 23557933]; acrylamide [PMID 32763439]; benzene [PMID 19162166]; benzo[a]pyrene diol epoxide I [PMID 20382639]; cisplatin [PMID 27392435]; copper(II) sulfate [PMID 19549813]; cyclosporin A [PMID 25562108]; dexamethasone [PMID 28628672]; dicrotophos [PMID 28302478]; gold molecular entity [PMID 34973136]; indometacin [PMID 28628672]; methyl methanesulfonate [PMID 23649840]; methylparaben [PMID 31745603]; perfluorooctane-1-sulfonic acid [PMID 27153767]; succimer [PMID 26378955]; sunitinib [PMID 31533062]; valproic acid [PMID 23179753, 25979313, 28001369, 29154799].